Organism: Cricetulus longicaudatus (Long-tailed dwarf hamster)

Member: Peroxisome assembly protein 12, gene PEX12, UniProt Q9ET67
  Location: Peroxisome membrane; Multi-pass membrane protein
  Function: Component of a retrotranslocation channel required for peroxisome organization by mediating export of the PEX5 receptor from peroxisomes to the cytosol, thereby promoting PEX5 recycling (By similarity). The retrotranslocation channel is composed of PEX2, PEX10 and PEX12; each subunit contributing transmembrane segments that coassemble into an open channel that specifically allows the passage of PEX5 through the peroxisomal membrane (By similarity). PEX12 also regulates PEX5 recycling by activating the E3 ubiquitin-protein ligase activity of PEX10 (By similarity). When PEX5 recycling is compromised, PEX12 stimulates PEX10-mediated polyubiquitination of PEX5, leading to its subsequent degradation (By similarity).
  Evidence for the pathway: by similarity

Pathway: protein ubiquitination (protein modification) in Cricetulus longicaudatus (Long-tailed dwarf hamster).
